Piperacillin
Rattus norvegicus, Comparative Toxicogenomics Database, MeSH D010878

Interactions in context:
- Ozone promotes the reaction [[Tazobactam co-treated with Piperacillin] results in increased expression of IL1B mRNA] (PMID 16369182)
- Piperacillin binds to and results in decreased activity of SLC25A20 protein (PMID 18452908)
- Piperacillin inhibits the reaction [SLC25A20 protein results in increased transport of Carnitine] (PMID 18452908)
- Ozone promotes the reaction [[Tazobactam co-treated with Piperacillin] results in increased expression of TNF mRNA] (PMID 16369182)
